Heterotrimeric GPCR signaling pathway (through_G alpha s_ACs_PKA_BRaf_and_ERKcascade)(canonical) ( GPCR signaling (G alpha s, PKA and ERK) ) (part 9 of 13)
Source: INOH, through Pathway Commons. Organism: Homo sapiens.
These relations were computed from reaction records, so a cited paper may support only one of the underlying steps. Where INOH names a whole class, such as kinases, every member is listed, tested or not.

Relations between its molecules:
- Found in complexes with one another: FZD6, WNT9A [PMID 14734786].
- Found in complexes with one another: FZD6, WNT9B [PMID 14734786].
- Found in complexes with one another: FZD7, GNAS, GNB3, GNGT2 [PMID 14734786].
- Found in complexes with one another: FZD7, GNB5 [PMID 14734786].
- Found in complexes with one another: AGT, FZD7 [PMID 14734786].
- Found in complexes with one another: AREG, FZD7 [PMID 14734786].
- Found in complexes with one another: AVP, FZD7 [PMID 14734786].
- Found in complexes with one another: BDNF, FZD7 [PMID 14734786].
- Found in complexes with one another: BMP10, FZD7 [PMID 14734786].
- Found in complexes with one another: BMP15, FZD7 [PMID 14734786].
- Found in complexes with one another: BMP2, FZD7 [PMID 14734786].
- Found in complexes with one another: BMP3, FZD7 [PMID 14734786].
- Found in complexes with one another: BMP4, FZD7 [PMID 14734786].
- Found in complexes with one another: BMP5, FZD7 [PMID 14734786].
- Found in complexes with one another: BMP6, FZD7 [PMID 14734786].
- Found in complexes with one another: BMP7, FZD7 [PMID 14734786].
- Found in complexes with one another: BMP8B, FZD7 [PMID 14734786].
- Found in complexes with one another: BTC, FZD7 [PMID 14734786].
- Found in complexes with one another: CALCA, FZD7 [PMID 14734786].
- Found in complexes with one another: CALCB, FZD7 [PMID 14734786].
- Found in complexes with one another: CCK, FZD7 [PMID 14734786].
- Found in complexes with one another: CD40LG, FZD7 [PMID 14734786].
- Found in complexes with one another: CD80, FZD7 [PMID 14734786].
- Found in complexes with one another: CD86, FZD7 [PMID 14734786].
- Found in complexes with one another: CGA, FZD7 [PMID 14734786].
- Found in complexes with one another: CRH, FZD7 [PMID 14734786].
- Found in complexes with one another: CSF2, FZD7 [PMID 14734786].
- Found in complexes with one another: CSF3, FZD7 [PMID 14734786].
- Found in complexes with one another: CXCL8, FZD7 [PMID 14734786].
- Found in complexes with one another: DBI, FZD7 [PMID 14734786].
- Found in complexes with one another: DHH, FZD7 [PMID 14734786].
- Found in complexes with one another: DLL1, FZD7 [PMID 14734786].
- Found in complexes with one another: DLL3, FZD7 [PMID 14734786].
- Found in complexes with one another: DLL4, FZD7 [PMID 14734786].
- Found in complexes with one another: EDN1, FZD7 [PMID 14734786].
- Found in complexes with one another: EDN2, FZD7 [PMID 14734786].
- Found in complexes with one another: EDN3, FZD7 [PMID 14734786].
- Found in complexes with one another: EGF, FZD7 [PMID 14734786].
- Found in complexes with one another: EPO, FZD7 [PMID 14734786].
- Found in complexes with one another: EREG, FZD7 [PMID 14734786].
- Found in complexes with one another: FASLG, FZD7 [PMID 14734786].
- Found in complexes with one another: FGF1, FZD7 [PMID 14734786].
- Found in complexes with one another: FGF10, FZD7 [PMID 14734786].
- Found in complexes with one another: FGF11, FZD7 [PMID 14734786].
- Found in complexes with one another: FGF13, FZD7 [PMID 14734786].
- Found in complexes with one another: FGF14, FZD7 [PMID 14734786].
- Found in complexes with one another: FGF16, FZD7 [PMID 14734786].
- Found in complexes with one another: FGF17, FZD7 [PMID 14734786].
- Found in complexes with one another: FGF18, FZD7 [PMID 14734786].
- Found in complexes with one another: FGF19, FZD7 [PMID 14734786].
- Found in complexes with one another: FGF2, FZD7 [PMID 14734786].
- Found in complexes with one another: FGF20, FZD7 [PMID 14734786].
- Found in complexes with one another: FGF21, FZD7 [PMID 14734786].
- Found in complexes with one another: FGF22, FZD7 [PMID 14734786].
- Found in complexes with one another: FGF23, FZD7 [PMID 14734786].
- Found in complexes with one another: FGF3, FZD7 [PMID 14734786].
- Found in complexes with one another: FGF4, FZD7 [PMID 14734786].
- Found in complexes with one another: FGF5, FZD7 [PMID 14734786].
- Found in complexes with one another: FGF6, FZD7 [PMID 14734786].
- Found in complexes with one another: FGF7, FZD7 [PMID 14734786].
- Found in complexes with one another: FGF8, FZD7 [PMID 14734786].
- Found in complexes with one another: FGF9, FZD7 [PMID 14734786].
- Found in complexes with one another: FSHB, FZD7 [PMID 14734786].
- Found in complexes with one another: FZD7, GAL [PMID 14734786].
- Found in complexes with one another: FZD7, GAST [PMID 14734786].
- Found in complexes with one another: FZD7, GCG [PMID 14734786].
- Found in complexes with one another: FZD7, GDF10 [PMID 14734786].
- Found in complexes with one another: FZD7, GDF11 [PMID 14734786].
- Found in complexes with one another: FZD7, GDF2 [PMID 14734786].
- Found in complexes with one another: FZD7, GDF3 [PMID 14734786].
- Found in complexes with one another: FZD7, GDF5 [PMID 14734786].
- Found in complexes with one another: FZD7, GDF6 [PMID 14734786].
- Found in complexes with one another: FZD7, GDF7 [PMID 14734786].
- Found in complexes with one another: FZD7, GDF9 [PMID 14734786].
- Found in complexes with one another: FZD7, GDNF [PMID 14734786].
- Found in complexes with one another: FZD7, GH1 [PMID 14734786].
- Found in complexes with one another: FZD7, GHRH [PMID 14734786].
- Found in complexes with one another: FZD7, GIP [PMID 14734786].
- Found in complexes with one another: FZD7, GNRH1 [PMID 14734786].
- Found in complexes with one another: FZD7, GRP [PMID 14734786].
- Found in complexes with one another: FZD7, HBEGF [PMID 14734786].
- Found in complexes with one another: FZD7, HGF [PMID 14734786].
- Found in complexes with one another: FZD7, IFNA1 [PMID 14734786].
- Found in complexes with one another: FZD7, IFNA10 [PMID 14734786].
- Found in complexes with one another: FZD7, IFNA13 [PMID 14734786].
- Found in complexes with one another: FZD7, IFNA14 [PMID 14734786].
- Found in complexes with one another: FZD7, IFNA16 [PMID 14734786].
- Found in complexes with one another: FZD7, IFNA17 [PMID 14734786].
- Found in complexes with one another: FZD7, IFNA2 [PMID 14734786].
- Found in complexes with one another: FZD7, IFNA21 [PMID 14734786].
- Found in complexes with one another: FZD7, IFNA4 [PMID 14734786].
- Found in complexes with one another: FZD7, IFNA5 [PMID 14734786].
- Found in complexes with one another: FZD7, IFNA6 [PMID 14734786].
- Found in complexes with one another: FZD7, IFNA7 [PMID 14734786].
- Found in complexes with one another: FZD7, IFNA8 [PMID 14734786].
- Found in complexes with one another: FZD7, IFNB1 [PMID 14734786].
- Found in complexes with one another: FZD7, IFNG [PMID 14734786].
- Found in complexes with one another: FZD7, IFNW1 [PMID 14734786].
- Found in complexes with one another: FZD7, IGF1 [PMID 14734786].
- Found in complexes with one another: FZD7, IGF2 [PMID 14734786].
- Found in complexes with one another: FZD7, IHH [PMID 14734786].
- Found in complexes with one another: FZD7, IL10 [PMID 14734786].
- Found in complexes with one another: FZD7, IL11 [PMID 14734786].
- Found in complexes with one another: FZD7, IL12A [PMID 14734786].
- Found in complexes with one another: FZD7, IL12B [PMID 14734786].
- Found in complexes with one another: FZD7, IL13 [PMID 14734786].
- Found in complexes with one another: FZD7, IL15 [PMID 14734786].
- Found in complexes with one another: FZD7, IL16 [PMID 14734786].
- Found in complexes with one another: FZD7, IL17A [PMID 14734786].
- Found in complexes with one another: FZD7, IL18 [PMID 14734786].
- Found in complexes with one another: FZD7, IL1A [PMID 14734786].
- Found in complexes with one another: FZD7, IL1B [PMID 14734786].
- Found in complexes with one another: FZD7, IL3 [PMID 14734786].
- Found in complexes with one another: FZD7, IL4 [PMID 14734786].
- Found in complexes with one another: FZD7, IL5 [PMID 14734786].
- Found in complexes with one another: FZD7, IL6 [PMID 14734786].
- Found in complexes with one another: FZD7, IL7 [PMID 14734786].
- Found in complexes with one another: FZD7, IL9 [PMID 14734786].
- Found in complexes with one another: FZD7, INHA [PMID 14734786].
- Found in complexes with one another: FZD7, INHBA [PMID 14734786].
- Found in complexes with one another: FZD7, INHBB [PMID 14734786].
- Found in complexes with one another: FZD7, INHBC [PMID 14734786].
- Found in complexes with one another: FZD7, INHBE [PMID 14734786].
- Found in complexes with one another: FZD7, INS [PMID 14734786].
- Found in complexes with one another: FZD7, JAG1 [PMID 14734786].
- Found in complexes with one another: FZD7, JAG2 [PMID 14734786].
- Found in complexes with one another: FZD7, KITLG [PMID 14734786].
- Found in complexes with one another: FZD7, KNG1 [PMID 14734786].
- Found in complexes with one another: FZD7, LEP [PMID 14734786].
- Found in complexes with one another: FZD7, LHB [PMID 14734786].
- Found in complexes with one another: FZD7, LIF [PMID 14734786].
- Found in complexes with one another: FZD7, LTA [PMID 14734786].
- Found in complexes with one another: FZD7, MLN [PMID 14734786].
- Found in complexes with one another: FZD7, MSTN [PMID 14734786].
- Found in complexes with one another: FZD7, NDP [PMID 14734786].
- Found in complexes with one another: FZD7, NGF [PMID 14734786].
- Found in complexes with one another: FZD7, NODAL [PMID 14734786].
- Found in complexes with one another: FZD7, NPPA [PMID 14734786].
- Found in complexes with one another: FZD7, NPY [PMID 14734786].
- Found in complexes with one another: FZD7, NRG1 [PMID 14734786].
- Found in complexes with one another: FZD7, NRG2 [PMID 14734786].
- Found in complexes with one another: FZD7, NRG3 [PMID 14734786].
- Found in complexes with one another: FZD7, NRG4 [PMID 14734786].
- Found in complexes with one another: FZD7, NTF3 [PMID 14734786].
- Found in complexes with one another: FZD7, NTF4 [PMID 14734786].
- Found in complexes with one another: FZD7, OXT [PMID 14734786].
- Found in complexes with one another: FZD7, PDGFA [PMID 14734786].
- Found in complexes with one another: FZD7, PDGFB [PMID 14734786].
- Found in complexes with one another: FZD7, POMC [PMID 14734786].
- Found in complexes with one another: FZD7, PPY [PMID 14734786].
- Found in complexes with one another: FZD7, PRL [PMID 14734786].
- Found in complexes with one another: FZD7, PRLH [PMID 14734786].
- Found in complexes with one another: FZD7, PYY [PMID 14734786].
- Found in complexes with one another: FZD7, SCT [PMID 14734786].
- Found in complexes with one another: FZD7, SHH [PMID 14734786].
- Found in complexes with one another: FZD7, SST [PMID 14734786].
- Found in complexes with one another: FZD7, TAC1 [PMID 14734786].
- Found in complexes with one another: FZD7, TAC3 [PMID 14734786].
- Found in complexes with one another: FZD7, TGFA [PMID 14734786].
- Found in complexes with one another: FZD7, TGFB1 [PMID 14734786].
- Found in complexes with one another: FZD7, TGFB2 [PMID 14734786].
- Found in complexes with one another: FZD7, TGFB3 [PMID 14734786].
- Found in complexes with one another: FZD7, THPO [PMID 14734786].
- Found in complexes with one another: FZD7, TNF [PMID 14734786].
- Found in complexes with one another: FZD7, TNFSF10 [PMID 14734786].
- Found in complexes with one another: FZD7, TRH [PMID 14734786].
- Found in complexes with one another: FZD7, TSHB [PMID 14734786].
- Found in complexes with one another: FZD7, TXLNA [PMID 14734786].
- Found in complexes with one another: FZD7, VEGFA [PMID 14734786].
- Found in complexes with one another: FZD7, VEGFB [PMID 14734786].
- Found in complexes with one another: FZD7, VEGFC [PMID 14734786].
- Found in complexes with one another: FZD7, VEGFD [PMID 14734786].
- Found in complexes with one another: FZD7, VIP [PMID 14734786].
- Found in complexes with one another: FZD7, WNT1 [PMID 14734786].
- Found in complexes with one another: FZD7, WNT10A [PMID 14734786].
- Found in complexes with one another: FZD7, WNT10B [PMID 14734786].
- Found in complexes with one another: FZD7, WNT11 [PMID 14734786].
- Found in complexes with one another: FZD7, WNT16 [PMID 14734786].
- Found in complexes with one another: FZD7, WNT2 [PMID 14734786].
- Found in complexes with one another: FZD7, WNT2B [PMID 14734786].
- Found in complexes with one another: FZD7, WNT3 [PMID 14734786].
- Found in complexes with one another: FZD7, WNT3A [PMID 14734786].
- Found in complexes with one another: FZD7, WNT4 [PMID 14734786].
- Found in complexes with one another: FZD7, WNT5A [PMID 14734786].
- Found in complexes with one another: FZD7, WNT5B [PMID 14734786].
- Found in complexes with one another: FZD7, WNT6 [PMID 14734786].
- Found in complexes with one another: FZD7, WNT7A [PMID 14734786].
- Found in complexes with one another: FZD7, WNT7B [PMID 14734786].
- Found in complexes with one another: FZD7, WNT8A [PMID 14734786].
- Found in complexes with one another: FZD7, WNT8B [PMID 14734786].
- Found in complexes with one another: FZD7, WNT9A [PMID 14734786].
- Found in complexes with one another: FZD7, WNT9B [PMID 14734786].
- Found in complexes with one another: FZD8, GNAS, GNB3, GNGT2 [PMID 14734786].
- Found in complexes with one another: FZD8, GNB5 [PMID 14734786].
- Found in complexes with one another: AGT, FZD8 [PMID 14734786].
- Found in complexes with one another: AREG, FZD8 [PMID 14734786].
- Found in complexes with one another: AVP, FZD8 [PMID 14734786].
- Found in complexes with one another: BDNF, FZD8 [PMID 14734786].
- Found in complexes with one another: BMP10, FZD8 [PMID 14734786].
- Found in complexes with one another: BMP15, FZD8 [PMID 14734786].
- Found in complexes with one another: BMP2, FZD8 [PMID 14734786].
- Found in complexes with one another: BMP3, FZD8 [PMID 14734786].
- Found in complexes with one another: BMP4, FZD8 [PMID 14734786].
- Found in complexes with one another: BMP5, FZD8 [PMID 14734786].
- Found in complexes with one another: BMP6, FZD8 [PMID 14734786].
- Found in complexes with one another: BMP7, FZD8 [PMID 14734786].
- Found in complexes with one another: BMP8B, FZD8 [PMID 14734786].
- Found in complexes with one another: BTC, FZD8 [PMID 14734786].
- Found in complexes with one another: CALCA, FZD8 [PMID 14734786].
- Found in complexes with one another: CALCB, FZD8 [PMID 14734786].
- Found in complexes with one another: CCK, FZD8 [PMID 14734786].
- Found in complexes with one another: CD40LG, FZD8 [PMID 14734786].
- Found in complexes with one another: CD80, FZD8 [PMID 14734786].
- Found in complexes with one another: CD86, FZD8 [PMID 14734786].
- Found in complexes with one another: CGA, FZD8 [PMID 14734786].
- Found in complexes with one another: CRH, FZD8 [PMID 14734786].
- Found in complexes with one another: CSF2, FZD8 [PMID 14734786].
- Found in complexes with one another: CSF3, FZD8 [PMID 14734786].
- Found in complexes with one another: CXCL8, FZD8 [PMID 14734786].
- Found in complexes with one another: DBI, FZD8 [PMID 14734786].
- Found in complexes with one another: DHH, FZD8 [PMID 14734786].
- Found in complexes with one another: DLL1, FZD8 [PMID 14734786].
- Found in complexes with one another: DLL3, FZD8 [PMID 14734786].
- Found in complexes with one another: DLL4, FZD8 [PMID 14734786].
- Found in complexes with one another: EDN1, FZD8 [PMID 14734786].
- Found in complexes with one another: EDN2, FZD8 [PMID 14734786].
- Found in complexes with one another: EDN3, FZD8 [PMID 14734786].
- Found in complexes with one another: EGF, FZD8 [PMID 14734786].
- Found in complexes with one another: EPO, FZD8 [PMID 14734786].
- Found in complexes with one another: EREG, FZD8 [PMID 14734786].
- Found in complexes with one another: FASLG, FZD8 [PMID 14734786].
- Found in complexes with one another: FGF1, FZD8 [PMID 14734786].
- Found in complexes with one another: FGF10, FZD8 [PMID 14734786].
- Found in complexes with one another: FGF11, FZD8 [PMID 14734786].
- Found in complexes with one another: FGF13, FZD8 [PMID 14734786].
- Found in complexes with one another: FGF14, FZD8 [PMID 14734786].
- Found in complexes with one another: FGF16, FZD8 [PMID 14734786].
- Found in complexes with one another: FGF17, FZD8 [PMID 14734786].
- Found in complexes with one another: FGF18, FZD8 [PMID 14734786].
- Found in complexes with one another: FGF19, FZD8 [PMID 14734786].
- Found in complexes with one another: FGF2, FZD8 [PMID 14734786].
- Found in complexes with one another: FGF20, FZD8 [PMID 14734786].
- Found in complexes with one another: FGF21, FZD8 [PMID 14734786].
- Found in complexes with one another: FGF22, FZD8 [PMID 14734786].
- Found in complexes with one another: FGF23, FZD8 [PMID 14734786].
- Found in complexes with one another: FGF3, FZD8 [PMID 14734786].
- Found in complexes with one another: FGF4, FZD8 [PMID 14734786].
- Found in complexes with one another: FGF5, FZD8 [PMID 14734786].
- Found in complexes with one another: FGF6, FZD8 [PMID 14734786].
- Found in complexes with one another: FGF7, FZD8 [PMID 14734786].
- Found in complexes with one another: FGF8, FZD8 [PMID 14734786].
- Found in complexes with one another: FGF9, FZD8 [PMID 14734786].
- Found in complexes with one another: FSHB, FZD8 [PMID 14734786].
- Found in complexes with one another: FZD8, GAL [PMID 14734786].
- Found in complexes with one another: FZD8, GAST [PMID 14734786].
- Found in complexes with one another: FZD8, GCG [PMID 14734786].
- Found in complexes with one another: FZD8, GDF10 [PMID 14734786].
- Found in complexes with one another: FZD8, GDF11 [PMID 14734786].
- Found in complexes with one another: FZD8, GDF2 [PMID 14734786].
- Found in complexes with one another: FZD8, GDF3 [PMID 14734786].
- Found in complexes with one another: FZD8, GDF5 [PMID 14734786].
- Found in complexes with one another: FZD8, GDF6 [PMID 14734786].
- Found in complexes with one another: FZD8, GDF7 [PMID 14734786].
- Found in complexes with one another: FZD8, GDF9 [PMID 14734786].
- Found in complexes with one another: FZD8, GDNF [PMID 14734786].
- Found in complexes with one another: FZD8, GH1 [PMID 14734786].
- Found in complexes with one another: FZD8, GHRH [PMID 14734786].
- Found in complexes with one another: FZD8, GIP [PMID 14734786].
- Found in complexes with one another: FZD8, GNRH1 [PMID 14734786].
- Found in complexes with one another: FZD8, GRP [PMID 14734786].
- Found in complexes with one another: FZD8, HBEGF [PMID 14734786].
- Found in complexes with one another: FZD8, HGF [PMID 14734786].
- Found in complexes with one another: FZD8, IFNA1 [PMID 14734786].
- Found in complexes with one another: FZD8, IFNA10 [PMID 14734786].
- Found in complexes with one another: FZD8, IFNA13 [PMID 14734786].
- Found in complexes with one another: FZD8, IFNA14 [PMID 14734786].
- Found in complexes with one another: FZD8, IFNA16 [PMID 14734786].
- Found in complexes with one another: FZD8, IFNA17 [PMID 14734786].
- Found in complexes with one another: FZD8, IFNA2 [PMID 14734786].
- Found in complexes with one another: FZD8, IFNA21 [PMID 14734786].
- Found in complexes with one another: FZD8, IFNA4 [PMID 14734786].
- Found in complexes with one another: FZD8, IFNA5 [PMID 14734786].
- Found in complexes with one another: FZD8, IFNA6 [PMID 14734786].
- Found in complexes with one another: FZD8, IFNA7 [PMID 14734786].
- Found in complexes with one another: FZD8, IFNA8 [PMID 14734786].
- Found in complexes with one another: FZD8, IFNB1 [PMID 14734786].
- Found in complexes with one another: FZD8, IFNG [PMID 14734786].
- Found in complexes with one another: FZD8, IFNW1 [PMID 14734786].
- Found in complexes with one another: FZD8, IGF1 [PMID 14734786].
- Found in complexes with one another: FZD8, IGF2 [PMID 14734786].
- Found in complexes with one another: FZD8, IHH [PMID 14734786].
- Found in complexes with one another: FZD8, IL10 [PMID 14734786].
- Found in complexes with one another: FZD8, IL11 [PMID 14734786].
- Found in complexes with one another: FZD8, IL12A [PMID 14734786].
- Found in complexes with one another: FZD8, IL12B [PMID 14734786].
- Found in complexes with one another: FZD8, IL13 [PMID 14734786].
- Found in complexes with one another: FZD8, IL15 [PMID 14734786].
- Found in complexes with one another: FZD8, IL16 [PMID 14734786].
- Found in complexes with one another: FZD8, IL17A [PMID 14734786].
- Found in complexes with one another: FZD8, IL18 [PMID 14734786].
- Found in complexes with one another: FZD8, IL1A [PMID 14734786].
- Found in complexes with one another: FZD8, IL1B [PMID 14734786].
- Found in complexes with one another: FZD8, IL3 [PMID 14734786].
- Found in complexes with one another: FZD8, IL4 [PMID 14734786].
- Found in complexes with one another: FZD8, IL5 [PMID 14734786].
- Found in complexes with one another: FZD8, IL6 [PMID 14734786].
- Found in complexes with one another: FZD8, IL7 [PMID 14734786].
- Found in complexes with one another: FZD8, IL9 [PMID 14734786].
- Found in complexes with one another: FZD8, INHA [PMID 14734786].
- Found in complexes with one another: FZD8, INHBA [PMID 14734786].
- Found in complexes with one another: FZD8, INHBB [PMID 14734786].
- Found in complexes with one another: FZD8, INHBC [PMID 14734786].
- Found in complexes with one another: FZD8, INHBE [PMID 14734786].
- Found in complexes with one another: FZD8, INS [PMID 14734786].
- Found in complexes with one another: FZD8, JAG1 [PMID 14734786].
- Found in complexes with one another: FZD8, JAG2 [PMID 14734786].
- Found in complexes with one another: FZD8, KITLG [PMID 14734786].
- Found in complexes with one another: FZD8, KNG1 [PMID 14734786].
- Found in complexes with one another: FZD8, LEP [PMID 14734786].
- Found in complexes with one another: FZD8, LHB [PMID 14734786].
- Found in complexes with one another: FZD8, LIF [PMID 14734786].
- Found in complexes with one another: FZD8, LTA [PMID 14734786].
- Found in complexes with one another: FZD8, MLN [PMID 14734786].
- Found in complexes with one another: FZD8, MSTN [PMID 14734786].
- Found in complexes with one another: FZD8, NDP [PMID 14734786].
- Found in complexes with one another: FZD8, NGF [PMID 14734786].
- Found in complexes with one another: FZD8, NODAL [PMID 14734786].
- Found in complexes with one another: FZD8, NPPA [PMID 14734786].
- Found in complexes with one another: FZD8, NPY [PMID 14734786].
- Found in complexes with one another: FZD8, NRG1 [PMID 14734786].
- Found in complexes with one another: FZD8, NRG2 [PMID 14734786].
- Found in complexes with one another: FZD8, NRG3 [PMID 14734786].
- Found in complexes with one another: FZD8, NRG4 [PMID 14734786].
- Found in complexes with one another: FZD8, NTF3 [PMID 14734786].
- Found in complexes with one another: FZD8, NTF4 [PMID 14734786].
- Found in complexes with one another: FZD8, OXT [PMID 14734786].
- Found in complexes with one another: FZD8, PDGFA [PMID 14734786].
- Found in complexes with one another: FZD8, PDGFB [PMID 14734786].
- Found in complexes with one another: FZD8, POMC [PMID 14734786].
- Found in complexes with one another: FZD8, PPY [PMID 14734786].
- Found in complexes with one another: FZD8, PRL [PMID 14734786].
- Found in complexes with one another: FZD8, PRLH [PMID 14734786].
- Found in complexes with one another: FZD8, PYY [PMID 14734786].
- Found in complexes with one another: FZD8, SCT [PMID 14734786].
- Found in complexes with one another: FZD8, SHH [PMID 14734786].
- Found in complexes with one another: FZD8, SST [PMID 14734786].
- Found in complexes with one another: FZD8, TAC1 [PMID 14734786].
- Found in complexes with one another: FZD8, TAC3 [PMID 14734786].
- Found in complexes with one another: FZD8, TGFA [PMID 14734786].
- Found in complexes with one another: FZD8, TGFB1 [PMID 14734786].
- Found in complexes with one another: FZD8, TGFB2 [PMID 14734786].
- Found in complexes with one another: FZD8, TGFB3 [PMID 14734786].
- Found in complexes with one another: FZD8, THPO [PMID 14734786].
- Found in complexes with one another: FZD8, TNF [PMID 14734786].
- Found in complexes with one another: FZD8, TNFSF10 [PMID 14734786].
- Found in complexes with one another: FZD8, TRH [PMID 14734786].
- Found in complexes with one another: FZD8, TSHB [PMID 14734786].
- Found in complexes with one another: FZD8, TXLNA [PMID 14734786].
- Found in complexes with one another: FZD8, VEGFA [PMID 14734786].
- Found in complexes with one another: FZD8, VEGFB [PMID 14734786].
- Found in complexes with one another: FZD8, VEGFC [PMID 14734786].
- Found in complexes with one another: FZD8, VEGFD [PMID 14734786].
- Found in complexes with one another: FZD8, VIP [PMID 14734786].
- Found in complexes with one another: FZD8, WNT1 [PMID 14734786].
- Found in complexes with one another: FZD8, WNT10A [PMID 14734786].
- Found in complexes with one another: FZD8, WNT10B [PMID 14734786].
- Found in complexes with one another: FZD8, WNT11 [PMID 14734786].
- Found in complexes with one another: FZD8, WNT16 [PMID 14734786].
- Found in complexes with one another: FZD8, WNT2 [PMID 14734786].
- Found in complexes with one another: FZD8, WNT2B [PMID 14734786].
- Found in complexes with one another: FZD8, WNT3 [PMID 14734786].
- Found in complexes with one another: FZD8, WNT3A [PMID 14734786].
- Found in complexes with one another: FZD8, WNT4 [PMID 14734786].
- Found in complexes with one another: FZD8, WNT5A [PMID 14734786].
- Found in complexes with one another: FZD8, WNT5B [PMID 14734786].
- Found in complexes with one another: FZD8, WNT6 [PMID 14734786].
- Found in complexes with one another: FZD8, WNT7A [PMID 14734786].
- Found in complexes with one another: FZD8, WNT7B [PMID 14734786].
- Found in complexes with one another: FZD8, WNT8A [PMID 14734786].
- Found in complexes with one another: FZD8, WNT8B [PMID 14734786].
- Found in complexes with one another: FZD8, WNT9A [PMID 14734786].
- Found in complexes with one another: FZD8, WNT9B [PMID 14734786].
- Found in complexes with one another: FZD9, GNAS, GNB3, GNGT2 [PMID 14734786].
- Found in complexes with one another: FZD9, GNB5 [PMID 14734786].
- Found in complexes with one another: AGT, FZD9 [PMID 14734786].
- Found in complexes with one another: AREG, FZD9 [PMID 14734786].
- Found in complexes with one another: AVP, FZD9 [PMID 14734786].
- Found in complexes with one another: BDNF, FZD9 [PMID 14734786].
- Found in complexes with one another: BMP10, FZD9 [PMID 14734786].
- Found in complexes with one another: BMP15, FZD9 [PMID 14734786].
- Found in complexes with one another: BMP2, FZD9 [PMID 14734786].
- Found in complexes with one another: BMP3, FZD9 [PMID 14734786].
- Found in complexes with one another: BMP4, FZD9 [PMID 14734786].
- Found in complexes with one another: BMP5, FZD9 [PMID 14734786].
- Found in complexes with one another: BMP6, FZD9 [PMID 14734786].
- Found in complexes with one another: BMP7, FZD9 [PMID 14734786].
- Found in complexes with one another: BMP8B, FZD9 [PMID 14734786].
- Found in complexes with one another: BTC, FZD9 [PMID 14734786].
- Found in complexes with one another: CALCA, FZD9 [PMID 14734786].
- Found in complexes with one another: CALCB, FZD9 [PMID 14734786].
- Found in complexes with one another: CCK, FZD9 [PMID 14734786].
- Found in complexes with one another: CD40LG, FZD9 [PMID 14734786].
- Found in complexes with one another: CD80, FZD9 [PMID 14734786].
- Found in complexes with one another: CD86, FZD9 [PMID 14734786].
- Found in complexes with one another: CGA, FZD9 [PMID 14734786].
- Found in complexes with one another: CRH, FZD9 [PMID 14734786].
- Found in complexes with one another: CSF2, FZD9 [PMID 14734786].
- Found in complexes with one another: CSF3, FZD9 [PMID 14734786].
- Found in complexes with one another: CXCL8, FZD9 [PMID 14734786].
- Found in complexes with one another: DBI, FZD9 [PMID 14734786].
- Found in complexes with one another: DHH, FZD9 [PMID 14734786].
- Found in complexes with one another: DLL1, FZD9 [PMID 14734786].
- Found in complexes with one another: DLL3, FZD9 [PMID 14734786].
- Found in complexes with one another: DLL4, FZD9 [PMID 14734786].
- Found in complexes with one another: EDN1, FZD9 [PMID 14734786].
- Found in complexes with one another: EDN2, FZD9 [PMID 14734786].
- Found in complexes with one another: EDN3, FZD9 [PMID 14734786].
- Found in complexes with one another: EGF, FZD9 [PMID 14734786].
- Found in complexes with one another: EPO, FZD9 [PMID 14734786].
- Found in complexes with one another: EREG, FZD9 [PMID 14734786].
- Found in complexes with one another: FASLG, FZD9 [PMID 14734786].
- Found in complexes with one another: FGF1, FZD9 [PMID 14734786].
- Found in complexes with one another: FGF10, FZD9 [PMID 14734786].
- Found in complexes with one another: FGF11, FZD9 [PMID 14734786].
- Found in complexes with one another: FGF13, FZD9 [PMID 14734786].
- Found in complexes with one another: FGF14, FZD9 [PMID 14734786].
- Found in complexes with one another: FGF16, FZD9 [PMID 14734786].
- Found in complexes with one another: FGF17, FZD9 [PMID 14734786].
- Found in complexes with one another: FGF18, FZD9 [PMID 14734786].
- Found in complexes with one another: FGF19, FZD9 [PMID 14734786].
- Found in complexes with one another: FGF2, FZD9 [PMID 14734786].
- Found in complexes with one another: FGF20, FZD9 [PMID 14734786].
- Found in complexes with one another: FGF21, FZD9 [PMID 14734786].
- Found in complexes with one another: FGF22, FZD9 [PMID 14734786].
- Found in complexes with one another: FGF23, FZD9 [PMID 14734786].
- Found in complexes with one another: FGF3, FZD9 [PMID 14734786].
- Found in complexes with one another: FGF4, FZD9 [PMID 14734786].
- Found in complexes with one another: FGF5, FZD9 [PMID 14734786].
- Found in complexes with one another: FGF6, FZD9 [PMID 14734786].
- Found in complexes with one another: FGF7, FZD9 [PMID 14734786].
- Found in complexes with one another: FGF8, FZD9 [PMID 14734786].
- Found in complexes with one another: FGF9, FZD9 [PMID 14734786].
- Found in complexes with one another: FSHB, FZD9 [PMID 14734786].
- Found in complexes with one another: FZD9, GAL [PMID 14734786].
- Found in complexes with one another: FZD9, GAST [PMID 14734786].
- Found in complexes with one another: FZD9, GCG [PMID 14734786].
- Found in complexes with one another: FZD9, GDF10 [PMID 14734786].
- Found in complexes with one another: FZD9, GDF11 [PMID 14734786].
- Found in complexes with one another: FZD9, GDF2 [PMID 14734786].
- Found in complexes with one another: FZD9, GDF3 [PMID 14734786].
- Found in complexes with one another: FZD9, GDF5 [PMID 14734786].
- Found in complexes with one another: FZD9, GDF6 [PMID 14734786].
- Found in complexes with one another: FZD9, GDF7 [PMID 14734786].
- Found in complexes with one another: FZD9, GDF9 [PMID 14734786].
- Found in complexes with one another: FZD9, GDNF [PMID 14734786].
- Found in complexes with one another: FZD9, GH1 [PMID 14734786].
- Found in complexes with one another: FZD9, GHRH [PMID 14734786].